purine deoxyribonucleosides salvage (MetaCyc pathway)

8 reactions in ModelSEED biochemistry, ordered through shared intermediates.

1. ATP + Deoxyguanosine <=> ADP + H+ + dGMP
  ATP:deoxyguanosine 5'-phosphotransferase, rxn01444; EC 2.7.1.113; dG'0 -0.9 +/- 0.6 kcal/mol (eQuilibrator)
2. ATP + dGMP <=> ADP + dGDP
  ATP:dGMP phosphotransferase, rxn01509; EC 2.7.4.12, 2.7.4.8; dG'0 0.8 +/- 0.0 kcal/mol (openTECR)
3. ATP + dGDP <=> ADP + dGTP
  ATP:dGDP phosphotransferase, rxn01353; EC 2.7.4.6; dG'0 -0.3 +/- 1.5 kcal/mol (dGPredictor)
4. ATP + Deoxyadenosine <=> ADP + H+ + dAMP
  ATP:deoxyadenosine 5'-phosphotransferase, rxn01508; EC 2.7.1.76; dG'0 -3.8 +/- 1.5 kcal/mol (dGPredictor)
5. ATP + dAMP <=> ADP + dADP
  ATP:dAMP phosphotransferase, rxn01127; EC 2.7.4.11, 2.7.4.3; dG'0 -0.4 +/- 1.5 kcal/mol (dGPredictor)
6. ATP + dADP <=> ADP + dATP
  ATP:dADP phosphotransferase, rxn00839; EC 2.7.4.6; dG'0 1.5 +/- 0.5 kcal/mol (eQuilibrator)
7. ADP => ATP + dAMP
  unnamed reaction, rxn45160; EC 2.7.4.11
8. ADP => ATP + dADP
  unnamed reaction, rxn45359

Classes: Purine Nucleotide Salvage; Purine Nucleotide Biosynthesis; Nucleoside and Nucleotide Biosynthesis; Metabolic Clusters